Chitin degradation in Mus musculus (Mouse)

Class: Glycan degradation

Member: Di-N-acetylchitobiase, gene Ctbs, UniProt Q8R242, EC 3.2.1.-
  N,N'-diacetylchitobiose + H2O => 2 N-acetyl-D-glucosamine [RHEA:30671] PMID:18440730, PMID:22465033, PMID:32799730
  alpha-di-N-acetylchitobiose + H2O => N-acetyl-beta-D-glucosamine + N-acetyl-alpha-D-glucosamine [RHEA:85211] PMID:32799730
  alpha-tri-N-acetylchitotriose + H2O => beta-di-N-acetylchitobiose + N-acetyl-alpha-D-glucosamine [RHEA:85207] PMID:32799730
  alpha-tetra-N-acetylchitotetraose + H2O => beta-tri-N-acetylchitotriose + N-acetyl-alpha-D-glucosamine [RHEA:85203] PMID:32799730
  alpha-penta-N-acetylchitopentaose + H2O => beta-tetra-N-acetylchitotetraose + N-acetyl-alpha-D-glucosamine [RHEA:85199] PMID:32799730
  alpha-hexa-N-acetylchitohexaose + H2O => beta-penta-N-acetylchitopentaose + N-acetyl-alpha-D-glucosamine [RHEA:85195] PMID:32799730
  alpha-D-Man-(1->3)-[alpha-D-Man-(1->6)]-beta-D-Man-(1->4)-beta-D-GlcNAc-(1->4)-D-GlcNAc + H2O => alpha-D-Man-(1->3)-[alpha-D-Man-(1->6)]-beta-D-Man-(1->4)-D-GlcNAc + N-acetyl-D-glucosamine [RHEA:84983] PMID:22465033
  Location: Lysosome
  Evidence for the pathway: experimental (PMID:32799730)
